3-hydroxybenzoic acid
organism not stated, Comparative Toxicogenomics Database, MeSH C032948

Interactions in context:
- TYR protein results in increased oxidation of 3-hydroxybenzoic acid (PMID 19944085)
